MNXR172450: reaction in the MetaNetX namespace

Reaction: Hydroperoxyeicosatrienoic acid = (11Z,14Z,17Z)-eicosatrienoate + O2
Not balanced or not checked.
Compounds:
- Hydroperoxyeicosatrienoic acid (MNXM1099917; sabiorkM:30476)
- (11Z,14Z,17Z)-eicosatrienoate (MNXM1108488; chebi:77223), C20H33O2, charge -1, SMILES CC/C=C\C/C=C\C/C=C\CCCCCCCCCC(=O)[O-]
- O2 (MNXM735438; chebi:15379), O2, charge 0, SMILES O=O
EC numbers: 1.13.11

The same reaction in each source database:
- SABIO-RK 14610: O2 + Dihomo-alpha-linolenic acid = Hydroperoxyeicosatrienoic acid
